MNXR145126: Glutaredoxin reductase

Reaction: glutathione disulfide (MNXM1371191) + Glutaredoxin (reduced) (MNXM741333) = 2 glutathione (MNXM490899) + Glutaredoxin (oxidized) (MNXM729075)
Mass and charge balanced.
Compounds:
- glutathione disulfide (MNXM1371191; chebi:58297), C20H30N6O12S2, charge -2, SMILES [NH3+][C@@H](CCC(=O)N[C@@H](CSSC[C@H](NC(=O)CC[C@H]([NH3+])C(=O)[O-])C(=O)NCC(=O)[O-])C(=O)NCC(=O)[O-])C(=O)[O-]
- Glutaredoxin (reduced) (MNXM741333; biggM:grxrd), C6H9NO2S2*2, charge 0, SMILES [*]C(=O)C(CS)NC(=O)C([*])CS
- glutathione (MNXM490899; chebi:57925), C10H16N3O6S, charge -1, SMILES [NH3+][C@@H](CCC(=O)N[C@@H](CS)C(=O)NCC(=O)[O-])C(=O)[O-]
- Glutaredoxin (oxidized) (MNXM729075; biggM:grxox), C6H7NO2S2*2, charge 0, SMILES [*]C(=O)C1CSSCC([*])C(=O)N1
EC numbers: 1.8.4.2 (protein-disulfide reductase (glutathione))

The same reaction in each source database:
- BiGG GRXR (Glutaredoxin reductase): Glutaredoxin (reduced) + Oxidized glutathione = Glutaredoxin (oxidized) + 2 Reduced glutathione
- BiGG GRXRc (Glutaredoxinreductase,apicoplast): Oxidized glutathione + Glutaredoxin (reduced) = 2 Reduced glutathione + Glutaredoxin (oxidized)
